UGA3 regulon
Saccharomyces cerevisiae S288c, YEASTRACT+

Systematic name: YDL170W
Product: Uga3p
Targets: 384 genes: 109 with DNA binding evidence, 282 with expression evidence, 7 with both
Sign: positive means that the factor raises the gene's expression

Chip-on-chip (direct evidence; Harbison 2004, PMID 15343339). Strain S288c. Condition: YPD medium; mid-log phase. Genes bound (5):
EXO84, SIF2, MSH5, DNA2, FLO10

Chip-on-chip (direct evidence; Harbison 2004, PMID 15343339). Strain S288c. Condition: SC medium; mid-log phase. Genes bound (12):
RIF1, YCR018C-A, MAK32, TVP23, SAC6, MRX10, ERG26, LIN1, REC104, MRPL24, ROY1, YDR210C-D

Chip-on-chip (direct evidence; Workman 2006, PMID 16709784). Strain S288c. Genes bound (23):
DUG2, MRPL27, PRM7, YDL038C, SWI5, TLG1, SDC1, GLC7, BUD9, PPT1, YGR226C, DIE2, FRE2, COS9, RPS22B, RFA2, CSL4, YNL115C, TRM11, DIP5, TFB2, YTH1, RPN7

RT-PCR - wt vs mutant promoter sequence (direct evidence; Godard 2007, PMID 17308034). Strain S288c. Condition: Urea as nitrogen source + 1h 5mM GABA. Genes positively regulated (3):
UGA4, AMD2, MAE1

ChIP (direct evidence; Cardillo 2010, PMID 20581295). Strain S288c. Condition: extracellular leucine and GABA. Genes bound (1):
UGA4

ChIP (direct evidence; Cardillo 2012, PMID 22282516). Strain S288c. Condition: Minimal Media + GABA. Genes bound (2):
UGA1, UGA2

ChIP (direct evidence; Levi 2012, PMID 22525679). Strain S288c. Condition: Exponential phase cells cultivated in minimal growth medium containing glucose and GABA. Genes bound (1):
UGA4

ChIP (direct evidence; Muñoz 2020, PMID 31625834). Strain 26790a. Condition: minimal medium containing 0.17% Difco yeast nitrogen base (yeast nitrogen base without amino acids and ammonium sulfate) with 2% glucose as a carbon source and 10mM proline as a nitrogen source + 1.3mM leucine for 1h. Genes positively regulated (1):
BAP2

ChIP (direct evidence; Muñoz 2020, PMID 31625834). Strain SBCY13. Condition: Cells grown on minimal medium with 2% glucose and 10mM proline up to an OD600nm of 0.5-0.9 were harvested and transferred to fresh medium with 1.3 mM leucine for 1 hour. Genes bound (1):
BAP2

ChIP (direct evidence; PMID 40556772). Strain 23344c. Condition: YNB minimal medium, proline as N source. Genes bound (1):
UGA4

Chip-on-chip (direct evidence; Lee 2002, PMID 12399584). Strain S288c. Condition: YPD medium; mid-log phase. Genes bound (34):
SMY2, ERV15, DUG2, YCL065W, OCA4, YDL199C, YDL038C, IVY1, SUM1, VPS74, DYN2, YEL023C, MNN1, CDC55, BUD13, PRM8, SET1, STH1, DFG10, MNN4, YPT52, NMT1, ECM16, POM152, PCL1,
FMP41, YNR068C, FRE7, TFC7, CCL1, BSP1, PRM9, SWH1, GAL7

Chip-on-chip (direct evidence; Harbison 2004, PMID 15343339). Strain S288c. Genes bound (33):
MATALPHA2, MATALPHA1, YCR041W, ADH7, ADY3, YDL071C, YDL068W, YDR544C, YRF1-1, YER189W, YRF1-2, MSR1, DAL2, VPS55, YJR149W, YLL065W, GAS2, YLR463C, YLR465C, YRF1-5, YRF1-6, YNL338W, YNL337W, ZWF1, YNR068C,
VIK1, YPL251W, VMA13, YBL113C, YBL112C, YBL111C, YBL109W, YDR210C-D

lacZ - wt vs TF mutant (indirect evidence; Garcia 2000, PMID 10713424). Strain S288c. Condition: Minimal proline medium 2 (MPM2 -in 1 l it contained 0.7 g MgSO4W7H2O, 1 g KH2PO4, 0.4 g CaCl2.2H20, 0.5 g NaCl, 1 g K2SO4, 10.5 g citric acidWH2O, 10 ml vitamin solution (250 mg D-biotin, 100 mg thiamineWHCl, 1 g myo-inositol, 200 mg calcium pantothenate and 100 mg pyridoxineWHCl per liter) and 1 ml of trace metal solution (10 mg H3BO3, 1 mg CuSO4W5H2O, 2 mg KI, 4 mg Na2MoO4W2H2O, 14 mg ZnSO4W7H2O. Genes positively regulated (1):
UGA4

lacZ - wt vs TF mutant (indirect evidence; Idicula 2002, PMID 12235130). Strain S288c. Condition: gamma-aminobutyric acid presence. Genes positively regulated (2):
UGA4, UGA1

lacZ - wt vs TF mutant (indirect evidence; Staschke 2010, PMID 20233714). Strain EG328-1A. Condition: yeast cells deleted for UGA3 were transformed with a plasmid encoding a lacZ reporter gene fused to the UGA1 promoter. Cells were cultured in synthetic medium containing ammonia as the nitrogen source and then switched to synthetic medium containing 10 mM GABA as the nitrogen source for 6 h. Genes negatively regulated (1):
UGA1

Microarray analysis - WT vs TF Deletion (indirect evidence; Reimand 2010, PMID 20385592). Strain BY4741; S288C; R1158. Condition: Standard YPD conditions Dataset ewxtracted from The Longhorn Array Database (LAD). Transcription factor gene deletion. Genes negatively regulated (22):
PHO5, YBR124W, MTF2, PHM6, HXT7, PHO8, MIG3, UGA1, NNF2, RRP3, PHO12, RNR3, JHD2, YLR232W, GCV2, BOR1, YNL184C, NPR1, PYK2, PHO11, FUI1, NET1

Microarray analysis - wt vs TF mutant (indirect evidence; Reimand 2010, PMID 20385592). Strain S288c. Condition: YPD medium; mid-log phase. Genes negatively regulated (1):
TVS1

Microarray analysis - wt vs TF mutant (indirect evidence; Reimand 2010, PMID 20385592). Strain S288c. Condition: YPD medium; mid-log phase. Genes positively regulated (1):
YML094C-A

Luciferase - wt vs TF mutant (indirect evidence; Salinas 2016, PMID 26898953). Strain S288c. Condition: SC medium. Genes positively regulated (1):
ASN1

RT-PCR - wt vs TF mutant (indirect evidence; Palavecino-Ruiz 2017, PMID 29058647). Strain 23344c. Condition: wt, DELTAgln3 and DELTAdal80 cells expressing HA-Uga3  were grown on proline without GABA vs incubated with 0.1 mM GABA for 30 min. ChIPs assays were carried out using antibodies against the HA epitope. Genes regulated, sign not stated (3):
UGA4, UGA1, UGA2

lacZ - wt vs TF mutant (indirect evidence; Muñoz 2020, PMID 31625834). Strain 26790a. Condition: minimal medium containing 0.17% Difco yeast nitrogen base (yeast nitrogen base without amino acids and ammonium sulfate) with 2% glucose as a carbon source and 10mM proline as a nitrogen source. Genes positively regulated (1):
BAP2

lacZ - wt vs TF mutant (indirect evidence; Muñoz 2020, PMID 31625834). Strain 26790a. Condition: minimal medium containing 0.17% Difco yeast nitrogen base (yeast nitrogen base without amino acids and ammonium sulfate) with 2% glucose as a carbon source and 10mM proline as a nitrogen source + 1.3mM leucine for 1h. Genes positively regulated (1):
BAP2

lacZ - wt vs TF mutant (indirect evidence; Muñoz 2020, PMID 31625834). Strain 26790a. Condition: Cells grown on minimal medium with 2% glucose and 10mM ammonium sulfate up to an OD600nm of 0.5-0.9 were harvested and transferred to fresh medium with the same composition for 1 hour. Genes positively regulated (1):
BAP2

lacZ - wt vs TF mutant (indirect evidence; Muñoz 2020, PMID 31625834). Strain 26790a. Condition: Cells grown on minimal medium with 2% glucose and 10mM proline up to an OD600nm of 0.5-0.9 were harvested and transferred to fresh medium with 1.3 mM leucine for 1 hour. Genes positively regulated (1):
BAP2

lacZ - wt vs TF mutant (indirect evidence; Muñoz 2020, PMID 31625834). Strain 26790a. Condition: Cells grown on minimal medium with 2% glucose and 10mM proline up to an OD600nm of 0.5-0.9 were harvested and transferred to fresh medium with the same composition  for 1 hour. Genes positively regulated (1):
BAP2

LacZ - WT vs. TF double mutant (indirect evidence; Muñoz 2020, PMID 31625834). Strain 26790a. Condition: Cells grown on minimal medium with 2% glucose and 10mM ammonium sulfate up to an OD600nm of 0.5-0.9 were harvested and transferred to fresh medium with 1.3 mM leucine for 1 hour. Genes positively regulated (1):
BAP2

MS-based proteomics - wt vs TF mutant (indirect evidence; PMID 40556772). Strain 23344c. Condition: YNB minimal medium, proline as N source. Genes negatively regulated (17):
LSB5, CDC48, SAC6, CDC37, ARG56, YPT32, ERG11, SGN1, ACO2, COY1, MTD1, RPP0, TUB1, YPT7, ADH3, ORA1, IDI1

RT-PCR - wt vs TF mutant (indirect evidence; PMID 40556772). Strain 23344c. Condition: YNB minimal medium, proline as N source. Genes negatively regulated (1):
ARG56

RT-PCR - wt vs TF mutant (indirect evidence; PMID 40556772). Strain 23344c. Condition: YNB minimal medium, proline as N source + 5mM Arginine. Genes negatively regulated (1):
ARG56

Beta-gal - wt vs TF mutant (indirect evidence; PMID 40816512). Strain BY4743. Condition: YPD medium. Genes negatively regulated (1):
CMK2

lacZ - wt vs TF mutant (indirect evidence; Talibi 1995, PMID 7899074). Strain S288c. Condition: minimal proline medium (0,1% proline) + 0,1% GABA. Genes positively regulated (2):
UGA4, UGA1

Northern blot - wt vs TF mutant (indirect evidence; André 1993, PMID 8455553). Strain S288c. Condition: presence of GABA. Genes positively regulated (1):
UGA4

lacZ - wt vs TF mutant (indirect evidence; Noël 1998, PMID 9651335). Strain S288c. Condition: Strains were grown overnight in YPD. Cells were then diluted in SD supplemented with histidine, leucine, lysine, tryptophan, and adenine at 0.004% (w/v) and glucose (2%). Activity of Uga3p was induced by adding GABA to the medium (0.1% final concentration). Genes positively regulated (1):
UGA1

Microarray analysis - WT vs TF Deletion (indirect evidence; Reimand 2010, PMID 20385592). Strain BY4741; S288C; R1158. Condition: Standard YPD conditions Dataset ewxtracted from The Longhorn Array Database (LAD). Transcription factor gene deletion. Genes positively regulated (189):
FES1, OPY1, ARL1, TYR1, YBR174C, RPS6B, GPX2, TRS20, YPT10, APM3, BSD2, RRP7, RVS161, YDL241W, TRM8, UGA3, RDI1, RPL31A, YDL012C, PAA1, GRX3, CTH1, HSP42, HMO1, YDR209C,
CPP2, HTA1, FCF1, PRB1, VMA8, SMB1, EDC2, ALD5, UBC6, ERJ5, CUP2, ARO2, LCL3, OCH1, RRP46, COG2, PRE9, LSB1, YGR137W, TPO2, BTN2, RPL24B, RTS3, SKI6, ZPR1,
NOP19, PUP2, FOL2, RTT102, CAB4, AIM17, ARD1, CUP1-1, CUP1-2, YCK1, CRP1, RPN10, PRM5, RPL34B, EMC5, LSM1, YRA2, ADD66, ELF1, MRP8, OAC1, VPH2, ATP7, MET14, VPS51,
SED5, RPL10, HRT3, ICT1, SRN2, RPS31, DPH5, HCR1, NCW2, GPN3, YLR257W, ECI1, SEC72, YLR294C, PUN1, URA4, RPN13, RPS1A, RPL6B, GIM5, RPL6A, RPS1B, ADI1, ARG7, ABF2,
LAF1, MED11, GID8, RPL13B, TIF34, FPY1, TIF11, YMR294W-A, GSR1, PRE5, DIA1, YMR316C-A, YMR321C, RFA2, ZIM17, MRPL10, GIS2, RPA49, SUI1, IGO1, YNL108C, YAF9, RPS7B, RHO2, YDJ1,
HHT2, HHF2, SIS1, RPC34, VPS27, SEC12, TRM112, DCP1, CDC33, MDY2, ZEO1, RFC4, OPI10, CMK2, YOL014W, ROD1, SFM1, DBP5, ETT1, TMC1, VPS21, RKI1, HIS3, YOR203W, NPT1,
RPB10, RCN2, ISU2, CAF20, YOR277C, MUM3, MBF1, SNC2, TYE7, SCP1, ATF1, YOR385W, SAM4, RPL36B, OXR1, PRM4, ATG5, TAF14, TFB2, IDI1, GLR1, RPS6A, GCR1, YFS1, SWI1,
SUT2, ARO7, UIP3, SEC17, YBL028C, RPL19B, LSM2, HTA2, RCR1, HHT1, HSP26, UBC4, RFC5, PEP8

MS-based proteomics - wt vs TF mutant (indirect evidence; PMID 40556772). Strain 23344c. Condition: YNB minimal medium, proline as N source. Genes positively regulated (50):
LYS2, GDH2, UFD2, GLT1, RVB1, YRA1, DFM1, COX15, YPT1, FRS2, SPT16, XRN1, YGR054W, TIF4631, PBP1, YHB1, PUP2, PRS3, SEC24, SQT1, VTC4, DAL5, YET1, UGP1, MRT4,
BCH2, GAP1, HSP104, ALT1, YEF3, ELO3, VIP1, YML131W, TCB3, NDC1, CLU1, VBA1, MRPS17, SCW10, GAS1, YNL134C, NOP2, GRE2, RPL7B, MCM4, FUN12, ILS1, PIM1, MNN2, SCP160
